Curated chemical-gene interactions, Comparative Toxicogenomics Database
Organism: Mus musculus

The compound affects the expression of mRNA:
- Mmp9 (PMID 15659795)

The compound results in decreased activity of protein:
- Mmp9 (PMID 15659795)

The compound affects the expression of protein:
- Plaur (PMID 15659795)

The compound results in decreased expression of protein:
- Vegfa (PMID 15659795)

Interactions in context:
- CASP1 results in increased susceptibility to the compound (PMID 9491796)
- IFNA2 promotes the reaction [the compound results in decreased activity of MMP9 protein] (PMID 15659795)
- IFNA2 promotes the reaction [the compound results in decreased expression of VEGFA protein] (PMID 15659795)
- [the compound co-treated with IFNA2] affects the expression of MMP9 mRNA (PMID 15659795)
- [the compound co-treated with IFNA2] affects the expression of MMP9 protein (PMID 15659795)
- [the compound co-treated with IFNA2] results in decreased expression of PLAUR protein (PMID 15659795)
- IFNB1 promotes the reaction [the compound results in decreased activity of MMP9 protein] (PMID 15659795)
- IFNB1 promotes the reaction [the compound results in decreased expression of VEGFA protein] (PMID 15659795)
- [the compound co-treated with IFNB1] affects the expression of MMP9 mRNA (PMID 15659795)
- [the compound co-treated with IFNB1] affects the expression of MMP9 protein (PMID 15659795)
- [the compound co-treated with IFNB1] results in decreased expression of PLAUR protein (PMID 15659795)

Effects on cell and tissue processes:
- the compound results in decreased cell population proliferation, in Liver, Tumor Cells, Cultured (PMID 18028906)

Compound: Ifosfamide (MeSH D007069)
